Pathway figure: The Akt pathway and downstream effectors
Paper: Akt inhibitors in cancer treatment: The long journey from drug discovery to clinical use (Review). GEORGE MIHAI NITULESCU, et al. Int J Oncol. 2016 Mar;48(3):869-885. PMC4750533, Figure 1
Candidate Homo sapiens genes, from OCR of the figure and alias matching: BCR, CD19, JAK1, SYK, ILK, PTEN, PDK1, PDCD4, TSC2, ATG13, XIAP, MDM2, PFKFB2, SI, BAD, BAX, MYT1, GAL, DEPTOR, GAB1, GAB2, IRS1

Caption: Schematic representation of the Akt pathway and downstream effectors. Illustration reproduced courtesy of Cell Signaling Technology, Inc., Beverly, MA, USA (www.cellsignal.com).
